A compound

## Properties
* Formula: C19H22O7
* Exact mass: 362.1366
* Mol weight: 362.37

## Classification
* Phytochemical compounds > Terpenoids > Sesquiterpenoids (C15) > Germacrenes

This compound is Vernolide.
KEGG compound C09583

## Cross-references
* CAS: 27428-86-0
* PubChem: 11774
* KNApSAcK: C00003388
* NIKKAJI: J17.348G
